MNXR135852: Lysophospholipase L1 (2-acylglycerophosphoethanolamine, n-C18:0) (periplasm)

Reaction: octadecanoate + sn-glycero-3-phosphoethanolamine = L-2-Lysophosphatidylethanolamine + H2O
Not balanced or not checked.
EC numbers: 3.1.1.5 (lysophospholipase)

The same reaction in each source database:
- ModelSEED rxn08808 (Lysophospholipase L1 (2-acylglycerophosphoethanolamine, n-C18:0) (periplasm); LPLIPAL1E180pp; Lysophospholipase L1 (2-acylglycerophosphoethanolamine, n-C18:0); lysophospholipase (18:0)): H2O + H+ + L-2-Lysophosphatidylethanolamine = Glycerophosphoethanolamine + ocdca
- ModelSEED rxn35165 (lysophospholipase (18:0); Lysophospholipase L1 (2-acylglycerophosphoethanolamine, n-C18:0); R_LPLPS1AGPE180): H2O + H+ + L-2-Lysophosphatidylethanolamine = Glycerophosphoethanolamine + ocdca
